thiol oxidase
KEGG ortholog K10758
Symbol: QSOX
EC: 1.8.3.2

[Functional classification]
KEGG Orthology (KO) > Not Included in Pathway or Brite > Unclassified: metabolism > Enzymes with EC numbers
Enzymes > 1. Oxidoreductases > 1.8  Acting on a sulfur group of donors > 1.8.3  With oxygen as acceptor > 1.8.3.2  thiol oxidase

[Genes in model organisms]
Homo sapiens (human): QSOX2, QSOX1
Mus musculus (house mouse): Qsox1, Qsox2
Drosophila melanogaster (fruit fly): Qsox2, Qsox4, Qsox1, Qsox3
Caenorhabditis elegans (nematode): F47B7.2
Arabidopsis thaliana (thale cress): QSOX1, QSOX2
Rattus norvegicus (rat): Qsox2, Qsox1
Danio rerio (zebrafish): qsox1, qsox2
Oryza sativa japonica (Japanese rice): OsJ_19470

[Cross-references]
GO: 0016971

[References]
Jaje J et al. A flavin-dependent sulfhydryl oxidase in bovine milk. Biochemistry 46:13031-40 (2007) doi:10.1021/bi7016975
